Pathway: L-tryptophan biosynthesis
Organism: Zygosaccharomyces bailii

Class: Amino-acid biosynthesis

Sub-pathway: L-tryptophan from chorismate
Step 3 of 5: N-(5'-phosphoribosyl)anthranilate isomerase, gene TRP1, UniProt Q9HFW8, EC 5.3.1.24
  N-(5-phospho-beta-D-ribosyl)anthranilate = 1-(2-carboxyphenylamino)-1-deoxy-D-ribulose 5-phosphate [RHEA:21540]
